Complex: NXF1-NXT1 complex
Species: Homo sapiens
Database: CORUM
Description: TAP-p15 heterodimers have been implicated in the export of mRNAs through nuclear pore complexes.
Synonyms: TAP/p15 complex
Functions: nucleus; RNA export from nucleus
Cell line: HeLa cells
Purification: coimmunoprecipitation; ion exchange chromatography
Reference: PMID 10228171

Subunits (2):
- NXF1 (nuclear RNA export factor 1): Nuclear RNA export factor 1
- NXT1 (nuclear transport factor 2 like export factor 1): NTF2-related export protein 1
